CNN2: pathway-derived functional interactions
Reactome functional interaction network. Organism: Homo sapiens.

- CNN2 is acted on by [expression control] EP300, SRF.